# Budiodarone (USAN/INN)
KEGG drug D09590

## Properties
- Formula: C27H31I2NO5
- Exact mass: 703.0292
- Mol weight: 703.35

## Efficacy
- Antiarrhythmic

## Comment
- Amiodarone analog
- Chemical structure group: DG01384

## Cross-references
- CAS: 335148-45-3
- PubChem: 124490330
- LigandBox: D09590
